gab1 (ZFIN:ZDB-GENE-040426-2674)
Organism: Danio rerio
Type: Gene Ontology causal activity model

Annotated activities:
- gab1 acts causally upstream of or within epiboly [PMID 29408807]
Other statements:
- gab1 has no recorded location [GO_REF:0000015]